methane oxidation to methanol II (MetaCyc pathway)

9 reactions in ModelSEED biochemistry, ordered through shared intermediates.

1. O2 + Methane + Reduced-Quinones <=> H2O + Methanol + Quinones
  methane,quinol:oxygen oxidoreductase, rxn22537; EC 1.14.18.3
2. O2 + Methane + Phytonadiol => H2O + Methanol + Vitamin K1
  methane,quinol:oxygen oxidoreductase, rxn37113; EC 1.14.18.3
3. O2 + H+ + Quinol + Methane => H2O + Methanol + p-Benzosemiquinone
  methane,quinol:oxygen oxidoreductase, rxn37114; EC 1.14.18.3
4. O2 + Methane + 2-Demethylmenaquinol 8 => H2O + Methanol + 2-Demethylmenaquinone 8
  methane,quinol:oxygen oxidoreductase, rxn37115; EC 1.14.18.3
5. O2 + Methane + 3-phytyl-1,4-naphtoquinol => H2O + Methanol + Demethylphylloquinone
  methane,quinol:oxygen oxidoreductase, rxn37116; EC 1.14.18.3
6. O2 + Methane + Ubiquinol-8 => H2O + Methanol + Ubiquinone-8
  methane,quinol:oxygen oxidoreductase, rxn37117; EC 1.14.18.3
7. O2 + Methane + ubiquinol(9) => H2O + Methanol + Ubiquinone-9
  methane,quinol:oxygen oxidoreductase, rxn37118; EC 1.14.18.3
8. O2 + Methane + ubiquinol(10) => H2O + Methanol + Ubidecarenone
  methane,quinol:oxygen oxidoreductase, rxn37119; EC 1.14.18.3
9. O2 + Methane + ETR-Quinols <=> H2O + Methanol + ETR-Quinones
  unnamed reaction, rxn46170

Classes: methane oxidation to methanol; C1 Compound Utilization and Assimilation; Degradation/Utilization/Assimilation